Reaction: UDP-N-acetyl-alpha-D-glucosamine + dolichyl phosphate = UMP + N-Acetyl-D-glucosaminyldiphosphodolichol
Not balanced or not checked.
Compounds:
- UDP-N-acetyl-alpha-D-glucosamine (MNXM1104529; chebi:57705), C17H25N3O17P2, charge -2, SMILES CC(=O)N[C@H]1[C@@H](OP(=O)([O-])OP(=O)([O-])OC[C@H]2O[C@@H](N3C=CC(=O)NC3=O)[C@H](O)[C@@H]2O)O[C@H](CO)[C@@H](O)[C@@H]1O
- dolichyl phosphate (MNXM1107957; chebi:16214), C25H45O4P, charge 0, SMILES CC(C)=CCC/C(C)=C/CC/C(C)=C/CC/C(C)=C\CCC(C)CCOP(=O)(O)O
- UMP (MNXM1104823; chebi:57865), C9H11N2O9P, charge -2, SMILES O=C1C=CN([C@@H]2O[C@H](COP(=O)([O-])[O-])[C@@H](O)[C@H]2O)C(=O)N1
- N-Acetyl-D-glucosaminyldiphosphodolichol (MNXM727425; keggG:G00001)

The same reaction in each source database:
- KEGG: UDP-N-acetyl-alpha-D-glucosamine + Dolichyl phosphate <=> UMP + N-Acetyl-D-glucosaminyldiphosphodolichol

Names: UDP-N-acetyl-D-glucosamine:dolichyl-phosphate N-acetyl-D-glucosamine phosphotransferase; UDP-N-acetylglucosamine--dolichyl-phosphate N-acetylglucosaminephosphotransferase
EC numbers: 2.7.8.15 (UDP-N-acetylglucosamine--dolichyl-phosphate N-acetylglucosaminephosphotransferase)
Source identifiers: KEGG R05969
MetaNetX MNXR147128
